Candidate Homo sapiens genes, from OCR of the figure and alias matching: CCL2, CCR2, TH, CXCL2
Candidate Mus musculus genes, from OCR of the figure and alias matching: Ccl2, Ccr2, tip, Th, Cxcl2

Caption: Therapeutic interventions targeting the CCR2 signaling pathway. (A) Inhibition of CCR2 signaling alone and in combination with other immunotherapies reduces the recruitment of immune cells to the tumor. (B) Polarization of immune cells is dependent on CCR2 signaling. When CCR2 is blocked, TAMs exhibit an antitumoral (M1) phenotype, and tumors are infiltrated by more functional T helper (Th) cells in vivo. (C) Proliferation and tumor growth decrease after administration of anti-CCR2 treatment with bevacizumab or other immunotherapies. Dexamethasone also decreases proliferation and tumor growth mediated by CCL2 in vivo. (D) Angiogenesis is hindered by combined treatment with a CCR2 inhibitor and bevacizumab in vivo. Additionally, blocking CCR2 leads to reduced TAM infiltration within the tumor. Ab = antibody; bev = bevacizumab; PRF-P = platelet-rich fibrin patch. Created with BioRender.com.
Paper: Advances in Chemokine Signaling Pathways as Therapeutic Targets in Glioblastoma. Ruth M. Urbantat, et al. Cancers (Basel). 2021 Jun;13(12):2983. PMC8232256, F4
Pathway figure: Advances in Chemokine Signaling Pathways as Therapeutic Targets in Glioblastoma
